Reaction: tetrahydrofolyl-poly(glutamic acid) macromolecule + H2O = (6S)-5,6,7,8-tetrahydrofolate + 3 H(+) + L-glutamate
Mass and charge balanced.
Compounds:
- tetrahydrofolyl-poly(glutamic acid) macromolecule (MNXM1103840; chebi:28624), C24H30N8O9, charge 0, SMILES NC1=NC2=C(NC(CNC3=CC=C(C(=O)NC(CCC(=O)NC(CCC(=O)O)C(=O)O)C(=O)O)C=C3)CN2)C(=O)N1
- H2O (WATER; mnx:WATER), H2O, charge 0, SMILES [H]O[H]
- (6S)-5,6,7,8-tetrahydrofolate (MNXM1103936; chebi:57453), C19H21N7O6, charge -2, SMILES NC1=NC2=C(N[C@@H](CNC3=CC=C(C(=O)N[C@@H](CCC(=O)[O-])C(=O)[O-])C=C3)CN2)C(=O)N1
- H(+) (MNXM1; mnx:PROTON), H, charge 1, SMILES [H+]
- L-glutamate (MNXM741173; chebi:29985), C5H8NO4, charge -1, SMILES [NH3+][C@@H](CCC(=O)[O-])C(=O)[O-]

The same reaction in each source database:
- ModelSEED: H2O + THF-L-glutamate = L-Glutamate + Tetrahydrofolate

Names: tetrahydropteroyl-poly-gamma-glutamate gamma-glutamylhydrolase

Source identifiers: ModelSEED rxn39454
MetaNetX MNXR182961
